D-galactose 6-phosphate degradation in Enterococcus faecalis (strain ATCC 700802 / V583)

Class: Carbohydrate metabolism

Sub-pathway: D-tagatose 6-phosphate from D-galactose 6-phosphate
Step 1 of 1: Galactose-6-phosphate isomerase subunit LacA, gene lacA (EF_1835), UniProt Q833U3, EC 5.3.1.26
  aldehydo-D-galactose 6-phosphate = keto-D-tagatose 6-phosphate [RHEA:13033]
  Evidence for the pathway: by sequence model
Step 1 of 1: Galactose-6-phosphate isomerase subunit LacB, gene lacB (EF_1834), UniProt Q833U4, EC 5.3.1.26
  aldehydo-D-galactose 6-phosphate = keto-D-tagatose 6-phosphate [RHEA:13033]
  Evidence for the pathway: by sequence model
